Regulon: EFG1 regulon (part 7 of 9)
Species: Candida albicans SC5314
Database: YEASTRACT+
Systematic name: CR_07890W_A
Product: KilA-N domain-containing central transcriptional regulator EFG1
Targets: 6173 genes: 676 with DNA binding evidence, 6166 with expression evidence, 669 with both
Sign: positive means that the factor raises the gene's expression

MRV4, MRV8, MSB1, MSB2, MSI3, MSN4, MSN5, MSO1, MSS116, MSS4, MSS51, MSW1, MTG1, MTM1, MTO1, MTR10, MTS1, MUM2, MUP1, MYO2, MYO5, NAB3, NAM2, NAN1, NAP1,
NAT4, NCE102, NCE103, NCR1, NCS2, NDE1, NDT80, NEP1, NGG1, NHP2, NIP1, NIP7, NIT2, NMA111, NMD3, NMD5, NOC2, NOC4, NOG1, NOG2, NOP1, NOP10, NOP13, NOP14, NOP15,
NOP4, NOP5, NOP6, NOP8, NOT3, NPL3, NPL4, NPR1, NRG1, NRP1, NSA1, NSA2, NSP1, NUP49, NUP60, OFD1, OGG1, OLE1, OLE2, OPT1, OPT2, OPT3, OPT6, OPT8, ORM1,
OSM1, OSM2, PAD1, PAM18, PAN1, PAN6, PAPALPHA, PBP2, PBR1, PBS2, PDC11, PDE1, PDE2, PDK2, PDR17, PDR6, PDS5, PDX3, PEA2, PEL1, PES1, PET127, PET9, PEX11, PEX13,
PEX4, PEX5, PEX6, PEX7, PFK1, PFK2, PGA13, PGA18, PGA33, PGA54, PGA56, PGA6, PGA62, PGA63, PGA7, PGI1, PGK1, PHA2, PHHB, PHM7, PHO88, PHO91, PHR3, PIF1, PIKA,
PIM1, PIN3, PIN4, PKC1, PKH2, PLB5, PLD1, PMR1, PMT4, PMT6, POB3, POL2, POL32, POT1, POX1-3, PPT1, PRN4, PRO3, PRP13, PRP39, PRP8, PRR2, PRS5, PRT1, PSD1,
PSD2, PSP1, PST1, PST2, PTC2, PTH2, PTK2, PTP1, PTP2, PTP3, PTR22, PUS7, PWP1, PWP2, QDR2, RAC1, RAD1, RAD14, RAD16, RAD2, RAD23, RAD32, RAD52, RAD53, RAD57,
RAS1, RAS2, RAX1, RBT1, RBT4, RBT5, RCE1, RCH1, RCK2, RCL1, RCT1, RDN58, REI1, RET2, RFC2, RFG1, RFX1, RFX2, RGA2, RGD3, RHO2, RHR2, RIM101, RIM11, RIO2,
RIX7, RLI1, RLM1, RLP24, RMS1, RMT2, RNR22, ROB1, ROD1, ROM2, ROT1, RPA12, RPA135, RPA190, RPA34, RPB8, RPC19, RPC40, RPC53, RPF1, RPF2, RPG1A, RPL4B, RPL5, RPL7,
RPL8B, RPM2, RPN2, RPN3, RPN4, RPN5, RPO21, RPO26, RPO41, RPR1, RPS19A, RPS27A, RPS42, RPS7A, RRN11, RRN3, RRP15, RRP6, RRP9, RRS1, RSM22, RSN1, RSP5, RVB2, RVS162,
RVS167, SAC7, SAH1, SAM2, SAM35, SAM50, SAP2, SAP4, SAP9, SAS10, SAS2, SBA1, SCP1, SCR1, SCS7, SCT2, SDA1, SDH4, SDS22, SDS24, SEC14, SEC18, SEC21, SEC27, SEC6,
SEC8, SEF1, SEN2, SEO1, SER2, SES1, SET6, SFC1, SFL1, SFL2, SGS1, SGT1, SGT2, SHA3, SHE3, SHE9, SHM1, SHM2, SIK1, SIM1, SIP5, SIR2, SIS1, SIT1, SIZ1,
SKI2, SKI3, SKO1, SLA1, SLC1, SLD1, SLD5, SLN1, SLP2, SLY41, SMC5, SMC6, SMF3, SMM1, SMP2, SNF1, SNO1, SNR52, SOD1, SOD2, SOD5, SOD6, SOK1, SOU1, SPA2,
SPB1, SPE1, SPF1, SPL1, SPO22, SPO7, SPO75, SPT5, SRP101, SRP40, SRP54, SRR1, SRT1, SSA2, SSB1, SSC1, SSD1, SSF1, SSH1, SSK1, SSK2, SSU1, SSU81, SSY1, SSZ1,
STD1, STE13, STF2, STI1, STP2, STP4, STV1, SUA71, SUC1, SUI1, SUI2, SUI3, SUN41, SUP35, SUR2, SUR7, SUV3, SWE1, SWI4, SWI6, TAZ1, TCC1, TCO89, TCP1, TDH3,
TEC1, TFA1, TFS1, THI20, TIF11, TIF3, TIF34, TIF35, TIF4631, TIF5, TIM13, TIM17, TIM23, TIM44, TIM50, TIM54, TIM9, TIP120, TIP20, TOM40, TOM70, TOP1, TPI1, TPO4, TPS1,
TPS2, TPS3, TRK1, TRM12, TRR1, TRS20, TRY3, TRY4, TSR1, TSR2, TUF1, TUS1, TYE7, UAP1, UBA1, UBC15, UBC4, UBC8, UBP1, UBP13, UBP6, UBR1, UEC1, UGA1, UGA2,
UGA3, UGA32, UGA33, UGP1, ULP1, UME6, UPC2, URA1, URA2, URA3, URA7, URK1, UTP13, UTP15, UTP18, UTP20, UTP21, UTP22, UTP4, UTP5, UTP8, UTP9, UTR2, VAC7, VAC8,
VAN1, VPH2, VPS13, VPS21, VPS27, VPS70, WH11, WOR3, WSC1, WSC2, WSC4, XKS1, XUT1, XYL2, YAH1, YAK1, YBL053, YCK2, YCP4, YDJ1, YHB5, YHM1, YKE2, YML6, YMX6,
YNK1, YOR1, YPS7, YPT31, YRB1, YTA6, YTH1, YTM1, YVC1, YWP1, ZCF1, ZCF16, ZCF17, ZCF2, ZCF20, ZCF21, ZCF23, ZCF27, ZCF3, ZCF30, ZCF32, ZCF35, ZCF7, ZCF9, ZDS1,
ZFU2, ZNC1, ZPR1, ZSF1, ZUO1, tF(GAA)1, tF(GAA)2, tG(CCC)1, tG(GCC)6, tL(CAA)6, tN(GUU)2, tP(AGG)1, tP(UGG)2, tP(UGG)4, tP(UGG)5, tR(ACG)2, tR(CCG)1, tR(UCU)1, tR(UCU)2, tS(AGA)4, tS(CAG)1, tS(UGA)1, tV(AAC)4, tV(UAC)1, tW(CCA)1,
tW(CCA)2, tY(GUA)1, tY(GUA)2, tY(GUA)3

RNA-seq analysis - WT vs TF Deletion (indirect evidence; PMID 38091321). Strain CAY11942. Condition: Grown overnight in YPD at 30°C. Overnight cultures were diluted 1:30 into Spider medium and grown at 37°C for 6 h. Transcription factor gene deletion. Genes negatively regulated (1910):
ABD1, ABG1, ACB1, ACP12, ADH2, ADH3, ADH4, AFG1, AGA1, AGE2, AGE3, AGO1, AHR1, ALD6, ALI1, ALK2, ALK6, ALK8, ALS7, ALS9, ALT1, AMN1, AMO2, AMS1, ANB1,
ANP1, APC1, APE3, APG7, APL5, APN1, APR1, APT1, ARC15, ARC18, ARC19, ARC35, ARC40, ARF3, ARG2, ARG3, ARG5,6, ARG8, ARG81, ARL3, ARO1, ARO2, ARO3, ARO4, ARO8,
ARO9, ARP8, ARP9, ASE1, ASF1, ASH1, ASH2, ASK1, ASN1, ATF1, ATG1, ATG9, ATM1, ATO10, ATO9, ATP14, ATP16, ATP17, ATP18, ATP19, ATP20, ATP3, ATP4, ATP5, ATP7,
ATS1, ATX1, AUT7, AVT4, AXL1, AYR1, AYR2, BAT21, BAT22, BCY1, BDF1, BIO2, BIO32, BMH1, BMT1, BMT3, BMT5, BMT7, BNI1, BNR1, BOI2, BPH1, BRN1, BRO1, BUB1,
BUD2, BUD20, BUD31, C1_00020C_A, C1_00030C_A, C1_00210C_A, C1_00320W_A, C1_00370W_A, C1_00410C_A, ATG18, C1_00450C_A, C1_00460W_A, C1_00520W_A, C1_00580W_A, C1_00700W_A, C1_00760W_A, C1_00790W_A, C1_00820W_A, C1_00880W_A, TRI1, C1_00920W_A, C1_00970W_A, C1_00980W_A, ORC6, C1_01010W_A,
KRP1, C1_01080W_A, C1_01090C_A, C1_01210W_A, C1_01220C_A, C1_01540W_A, C1_01580W_A, C1_01610C_A, C1_01620C_A, C1_01630W_A, C1_01720C_A, C1_01750W_A, NRI2, C1_01820C_A, C1_01850C_A, C1_01860W_A, C1_01910W_A, C1_01950C_A, C1_02030C_A, C1_02100W_A, C1_02160W_A, ATG5, C1_02310C_A, C1_02410C_A, C1_02470W_A,
C1_02490C_A, C1_02510W_A, MNN44, C1_02740C_A, RSC2, C1_02770W_A, C1_02780W_A, C1_02900C_A, C1_02950W_A, C1_02970W_A, C1_03120W_A, ARP7, C1_03410W_A, C1_03460C_A, C1_03510C_A, C1_03600W_A, C1_03660W_A, C1_03690W_A, C1_03720C_A, C1_03920C_A, C1_03940W_A, C1_04110W_A, C1_04120C_A, C1_04150C_A, C1_04160C_A,
C1_04180W_A, C1_04220C_A, C1_04340C_A, C1_04350C_A, C1_04360C_A, C1_04430C_A, C1_04440W_A, C1_04560W_A, C1_04640W_A, C1_04930C_A, C1_04970W_A, C1_05180C_A, C1_05190C_A, C1_05230W_A, C1_05280W_A, C1_05320C_A, C1_05360C_A, C1_05390C_A, C1_05420W_A, C1_05490C_A, C1_05670W_A, C1_05690C_A, RSC9, C1_05790W_A, C1_05830W_A,
C1_05890W_A, C1_05920W_A, C1_05990C_A, C1_06030C_A, QCR10, C1_06350W_A, C1_06360W_A, C1_06380C_A, C1_06470W_A, C1_06500W_A, C1_06660W_A, C1_06700W_A, KIN28, C1_06840C_A, C1_06870C_A, C1_06890C_A, C1_07060C_A, RTT102, C1_07100C_A, C1_07160C_A, C1_07220W_A, C1_07570C_A, C1_07630W_A, C1_07780W_A, C1_07790C_A,
C1_07810C_A, C1_07920W_A, NUO4, C1_08080C_A, C1_08140W_A, C1_08150C_A, SFH1, C1_08340C_A, C1_08440C_A, C1_08470W_A, C1_08490W_A, C1_08630W_A, PRP11, C1_08690W_A, C1_08710W_A, C1_08770W_A, C1_08840W_A, C1_08890C_A, C1_08900W_A, C1_08930C_A, C1_09020W_A, C1_09070W_A, C1_09300C_A, C1_09320C_A, C1_09350W_A,
C1_09390W_A, C1_09440W_A, C1_09470C_A, C1_09620C_A, RFA3, C1_09770W_A, C1_09910C_A, C1_09940W_A, C1_09980C_A, C1_10060C_A, C1_10080W_A, C1_10120C_A, C1_10130W_A, C1_10140C_A, C1_10410W_A, C1_10500W_A, C1_10570C_A, C1_10580C_A, C1_10710C_A, C1_10750C_A, C1_10840C_A, C1_10890C_A, C1_10910C_A, C1_10920W_A, C1_11100W_A,
C1_11120C_A, C1_11290W_A, C1_11300C_A, C1_11320C_A, C1_11430W_A, C1_11560C_A, C1_11690W_A, CIS312, C1_11760C_A, C1_11800C_A, C1_11880W_A, C1_11890W_A, C1_11960C_A, CWP419, C1_12000C_A, C1_12090C_A, C1_12110C_A, C1_12150C_A, C1_12370W_A, C1_12530C_A, C1_12540W_A, C1_12630C_A, C1_12670C_A, C1_12690C_A, C1_12720C_A,
C1_12880C_A, C1_12920C_A, C1_13030C_A, C1_13190W_A, C1_13260W_A, C1_13280C_A, CGA1, C1_13430C_A, C1_13650C_A, C1_13790C_A, ATG12, C1_14030W_A, C1_14170W_A, C1_14200W_A, RSC8, C1_14270W_A, C1_14320C_A, LSM5, C1_14530W_A, C2_00110W_A, PRP18, C2_00270C_A, C2_00320W_A, C2_00390C_A, C2_00400C_A,
C2_00550W_A, RSC58, C2_00750W_A, C2_00810C_A, RSC4, C2_00870W_A, C2_00880W_A, C2_00920W_A, C2_01030W_A, C2_01040W_A, C2_01050W_A, C2_01190C_A, C2_01260W_A, C2_01440C_A, C2_01490C_A, C2_01540W_A, C2_01650W_A, C2_01660C_A, C2_01690W_A, C2_01730W_A, C2_01740C_A, C2_01750C_A, C2_01870C_A, C2_01900C_A, C2_01910W_A,
C2_01960C_A, C2_02110C_A, ZRT3, ZRC1, C2_02230C_A, C2_02260W_A, C2_02280W_A, C2_02310W_A, C2_02360C_A, VAM6, C2_02500W_A, C2_02520W_A, C2_02550C_A, C2_02570W_A, C2_02580W_A, SDH8, BNA32, C2_02660W_A, C2_02670C_A, C2_02700C_A, C2_02800W_A, C2_02870W_A, BNA31, C2_03210W_A, C2_03290W_A,
C2_03490C_A, C2_03550C_A, C2_03570C_A, C2_03580W_A, MNN41, C2_03780C_A, C2_03800C_A, SMX2, C2_03890W_A, C2_03900C_A, C2_03970W_A, C2_04110W_A, C2_04170C_A, C2_04330C_A, CIS303, C2_04400W_A, C2_04480W_A, C2_04490W_A, C2_04770W_A, C2_04780W_A, C2_04830W_A, C2_04870C_A, C2_04990W_A, C2_05020W_A, C2_05130W_A,
C2_05170W_A, C2_05380W_A, C2_05410W_A, C2_05480C_A, C2_05490W_A, ECS2, C2_05560W_A, C2_05590C_A, C2_05710C_A, C2_05760C_A, C2_05870W_A, C2_05880W_A, C2_05900W_A, C2_05990C_A, C2_06040C_A, C2_06080C_A, PPX1, C2_06160W_A, C2_06270W_A, C2_06280C_A, YHC1, C2_06490W_A, C2_06510W_A, SKY2, C2_06610C_A,
C2_06620W_A, C2_06630C_A, C2_06650C_A, C2_06760C_A, C2_06800C_A, C2_06920C_A, C2_06990W_A, HSH49, ZTA1, C2_07080C_A, SNF12, C2_07180W_A, C2_07200W_A, C2_07240C_A, C2_07250C_A, C2_07510W_A, C2_07530C_A, C2_07540W_A, C2_07550W_A, C2_07580W_A, C2_07700C_A, C2_07740W_A, C2_07790C_A, C2_07810W_A, C2_07860W_A,
C2_07870C_A, C2_07910C_A, C2_07980W_A, C2_08060W_A, C2_08160C_A, C2_08170W_A, C2_08260W_A, C2_08320C_A, C2_08340C_A, C2_08460C_A, C2_08540C_A, C2_08580W_A, C2_08620W_A, C2_08650W_A, C2_08690C_A, C2_08720W_A, C2_08750W_A, C2_08770C_A, C2_08900W_A, C2_08960C_A, C2_09070C_A, C2_09100C_A, C2_09310C_A, C2_09550C_A, C2_09560C_A,
C2_09570C_A, C2_09600C_A, C2_09620W_A, C2_09650W_A, C2_09760W_A, C2_09780C_A, C2_09800C_A, C2_09810C_A, C2_09820W_A, C2_09830C_A, C2_09910C_A, C2_09960W_A, C2_10070W_A, ECS1, C2_10300C_A, C2_10470C_A, C2_10630W_A, C2_10680W_A, C2_10700C_A, C2_10720C_A, C2_10810W_A, C3_00050C_A, C3_00130C_A, C3_00140W_A, C3_00150W_A,
C3_00160C_A, C3_00170C_A, C3_00210C_A, C3_00270C_A, C3_00300W_A, C3_00310C_A, C3_00380C_A, C3_00400C_A, C3_00570C_A, C3_00610W_A, C3_00620C_A, C3_01070C_A, C3_01100W_A, C3_01140W_A, C3_01210C_A, C3_01220W_A, C3_01230C_A, C3_01340W_A, C3_01420C_A, C3_01440C_A, C3_01540W_A, C3_01740C_A, C3_01820W_A, C3_01970C_A, C3_02190C_A,
C3_02270W_A, C3_02330C_A, C3_02340W_A, C3_02410C_A, C3_02670W_A, C3_02750W_A, C3_02790W_A, C3_02850C_A, C3_02890C_A, C3_02900W_A, C3_02910W_A, C3_02920W_A, C3_02930W_A, WSS1, C3_02980C_A, C3_02990C_A, BET5, C3_03070W_A, C3_03080W_A, C3_03100C_A, C3_03160C_A, C3_03330C_A, C3_03340C_A, C3_03370C_A, C3_03380W_A,
PHB12, C3_03740W_A, C3_03820C_A, C3_03830W_A, C3_03920W_A, C3_03930W_A, C3_04040W_A, QCR6, C3_04100W_A, C3_04120C_A, C3_04260W_A, C3_04350C_A, C3_04410C_A, C3_04420W_A, C3_04440C_A, C3_04450C_A, C3_04460W_A, C3_04690C_A, C3_04700W_A, C3_04730C_A, C3_04740C_A, C3_04750W_A, C3_04840C_A, C3_05010C_A, C3_05020W_A,
C3_05060W_A, C3_05110W_A, C3_05150W_A, C3_05290C_A, C3_05330C_A, C3_05440C_A, C3_05450C_A, C3_05510W_A, C3_05540C_A, C3_05850W_A, C3_05900W_A, C3_06040W_A, C3_06150W_A, C3_06260C_A, C3_06550C_A, C3_06610W_A, C3_06660C_A, C3_06680C_A, C3_06690C_A, C3_06730W_A, C3_06750W_A, C3_06800C_A, C3_06810W_A, TAF12, IML3,
C3_06920W_A, C3_06940W_A, C3_06950W_A, C3_07070C_A, C3_07110W_A, C3_07120W_A, C3_07130W_A, C3_07140C_A, C3_07240W_A, C3_07350W_A, C3_07380W_A, C3_07460W_A, EVP1, C3_07540C_A, C3_07570C_A, C3_07580W_A, C3_07590W_A, C3_07670W_A, HIR3, C3_07690C_A, C3_07740W_A, C3_07760C_A, C3_07880C_A, C3_07940W_A, VMA6,
C4_00050W_A, C4_00070C_A, C4_00170W_A, C4_00210W_A, C4_00320C_A, C4_00330C_A, C4_00390W_A, C4_00410W_A, C4_00530C_A, MMM1, C4_00580W_A, C4_00700C_A, C4_00740W_A, C4_00910C_A, C4_00920C_A, C4_00950C_A, SMF11, C4_01140C_A, C4_01340W_A, C4_01420W_A, C4_01430C_A, C4_01460C_A, C4_01510W_A, C4_01570C_A, C4_01780C_A,
C4_01800W_A, C4_01840C_A, C4_01860C_A, C4_01910W_A, C4_01930C_A, C4_01950W_A, C4_01960C_A, C4_02040W_A, C4_02080W_A, C4_02090C_A, C4_02150C_A, C4_02200C_A, C4_02210W_A, HQD2, C4_02400C_A, C4_02450W_A, C4_02460W_A, CAC1, C4_02670W_A, C4_02880C_A, C4_02930W_A, C4_02950C_A, C4_03050C_A, C4_03090W_A, DNF3,
C4_03160C_A, C4_03320W_A, C4_03370C_A, C4_03400W_A, C4_03490C_A, C4_03500C_A, C4_03770W_A, C4_03780C_A, C4_03810W_A, C4_03920W_A, C4_03950C_A, C4_04010W_A, C4_04090C_A, C4_04140W_A, C4_04280C_A, C4_04330C_A, C4_04400C_A, C4_04440W_A, C4_04620C_A, C4_04630C_A, C4_04650W_A, C4_04670C_A, C4_04930C_A, C4_04950W_A, C4_04970C_A,
HUB1, C4_05080C_A, C4_05220C_A, C4_05340W_A, C4_05580C_A, C4_05620C_A, C4_05630W_A, C4_05640C_A, C4_05730W_A, C4_05800C_A, C4_05820W_A, C4_05830W_A, C4_05860W_A, C4_05870C_A, C4_05970W_A, C4_06090C_A, C4_06240W_A, C4_06370C_A, C4_06440C_A, C4_06450W_A, TCA17, C4_06470W_A, C4_06660W_A, C4_06670W_A, C4_06690C_A,
C4_06810C_A, C4_06860C_A, SEM1, C4_06940C_A, C4_06950W_A, C4_06960W_A, C4_07010C_A, C4_07040W_A, C4_07080C_A, BRR2, C4_07160W_A, C4_07240W_A, C5_00060C_A, C5_00080C_A, C5_00120W_A, C5_00230C_A, C5_00320W_A, C5_00330C_A, EIP1, C5_00510W_A, C5_00530W_A, C5_00580W_A, C5_00780C_A, C5_00920W_A, C5_01000C_A,
C5_01200W_A, C5_01220W_A, C5_01260W_A, C5_01440C_A, C5_01530C_A, C5_01560C_A, C5_01900C_A, INP54, C5_01930W_A, C5_01960C_A, C5_01980C_A, C5_02060W_A, C5_02140C_A, C5_02190C_A, C5_02200W_A, C5_02210W_A, C5_02310C_A, C5_02400W_A, BUD32, C5_02450W_A, C5_02480W_A, C5_02520W_A, C5_02580W_A, C5_02640W_A, C5_02690W_A,
HIR2, C5_02780W_A, C5_02850W_A, C5_02980C_A, C5_02990W_A, C5_03000C_A, SNU66, C5_03030W_A, C5_03040W_A, RUT1, C5_03260C_A, LSM7, C5_03440W_A, C5_03460C_A, C5_03560W_A, C5_03650C_A, C5_03690W_A, C5_03700C_A, C5_03710C_A, C5_03740W_A, C5_03830C_A, C5_03850W_A, C5_04030W_A, CWC25, C5_04140W_A,
C5_04150C_A, C5_04170W_A, C5_04260W_A, C5_04300C_A, C5_04320C_A, C5_04330W_A, C5_04380C_A, C5_04390C_A, C5_04410C_A, C5_04470C_A, C5_04540C_A, SPT4, C5_04640C_A, C5_04690C_A, C5_04770W_A, C5_04940W_A, C5_04960W_A, C5_04990W_A, C5_05020C_A, C5_05040W_A, C5_05060C_A, C5_05070W_A, C5_05130C_A, C5_05140W_A, C5_05180W_A,
PSY4, C5_05270C_A, C5_05510C_A, C6_00080C_A, NUO3, C6_00270W_A, C6_00360C_A, C6_00400C_A, C6_00500C_A, C6_00520W_A, SME1, C6_00630W_A, C6_00660C_A, C6_00700C_A, C6_00730W_A, GPX31, C6_01200W_A, C6_01210W_A, C6_01220C_A, C6_01300W_A, C6_01360W_A, C6_01520W_A, C6_01560W_A, C6_01590W_A, C6_01750C_A,
C6_01780C_A, C6_01850W_A, C6_01880W_A, C6_02180W_A, C6_02190C_A, C6_02210W_A, C6_02300C_A, C6_02310W_A, C6_02330W_A, C6_02420W_A, C6_02430W_A, C6_02480W_A, C6_02540C_A, C6_02560W_A, C6_02720C_A, C6_02740W_A, C6_02760W_A, C6_02800W_A, C6_02880W_A, C6_02940C_A, C6_02950C_A, C6_02970C_A, C6_03040C_A, C6_03110C_A, C6_03130W_A,
C6_03240W_A, C6_03260W_A, C6_03280W_A, C6_03290W_A, C6_03320W_A, C6_03330C_A, C6_03360C_A, C6_03390W_A, C6_03420W_A, C6_03520C_A, C6_03530C_A, C6_03540W_A, C6_03550C_A, CCZ1, C6_03590C_A, PHO80, C6_03820C_A, C6_03950C_A, C6_04080W_A, C6_04100W_A, C6_04120C_A, C6_04260C_A, C6_04280W_A, C6_04340W_A, C6_04370W_A,
C6_04420W_A, C6_04510C_A, C6_04560W_A, C7_00060C_A, C7_00070C_A, C7_00120W_A, C7_00130W_A, C7_00140C_A, C7_00150W_A, C7_00190W_A, C7_00200W_A, C7_00240W_A, C7_00250C_A, C7_00270W_A, C7_00300W_A, C7_00310C_A, C7_00410C_A, C7_00420C_A, C7_00430W_A, C7_00450C_A, C7_00460W_A, C7_00600C_A, C7_00770W_A, C7_00810W_A, C7_00840C_A,
C7_00850W_A, C7_00920C_A, C7_01020C_A, C7_01150W_A, C7_01160C_A, C7_01170C_A, MDM12, C7_01280C_A, C7_01320W_A, C7_01400C_A, C7_01440W_A, SPC72, C7_01490W_A, COE2, C7_01610W_A, C7_01650W_A, C7_01670W_A, C7_01710W_A, C7_01720W_A, MCP1, NSL1, C7_01930C_A, C7_01940C_A, C7_01950W_A, C7_01960W_A,
C7_01990C_A, C7_02010C_A, C7_02080W_A, C7_02130W_A, C7_02170C_A, C7_02310C_A, C7_02360W_A, C7_02370W_A, C7_02470C_A, C7_02480W_A, C7_02920W_A, C7_03000C_A, SAP190, C7_03050W_A, C7_03140W_A, C7_03150W_A, C7_03160W_A, C7_03230C_A, C7_03240W_A, C7_03260C_A, C7_03310W_A, C7_03350C_A, C7_03370C_A, C7_03650W_A, C7_03660C_A,
C7_03690W_A, C7_03730C_A, C7_03780C_A, C7_03820C_A, C7_03840W_A, C7_03970C_A, C7_03980W_A, C7_04080C_A, ENV7, C7_04120W_A, SYF2, C7_04320W_A, C7_04340C_A, CAP4, CAR1, CAS4, CAS5, CAT8, CBF1, CBP1, CCS1, CDC10, CDC12, CDC21, CDC23,
CDC28, CDC50, CDC55, CDC60, CDH1, CDR3, CEF1, CEK1, CFL5, CGT1, CHL4, CHS5, CHT3, CHT4, CKB2, CLB4, CLC1, CMD1, CMK2, CMP1, CM_00340W, CNB1, COF1, COI1, COQ4,
COX13, COX4, COX5, COX6, COX7, COX8, COX9, CPA1, CPA2, CPR3, CRC1, CRD2, CRN1, CRZ1, CR_00010C_A, CR_00160C_A, CR_00220W_A, CR_00270C_A, CR_00380W_A, CR_00450C_A, CR_00460C_A, CR_00530W_A, CR_00600C_A, VHR1, CR_00690C_A,
CR_00750C_A, CR_00890C_A, CR_00910W_A, CR_00990W_A, CR_01020C_A, PRP40, CR_01070W_A, CR_01080W_A, TAF10, CR_01180W_A, CR_01300W_A, NNF1, CR_01670W_A, PRP24, CR_01950W_A, CR_02060W_A, CR_02120C_A, CR_02430C_A, CR_02440W_A, CR_02470W_A, CR_02500W_A, CR_02610C_A, CR_02620C_A, CR_02630C_A, CR_02660C_A,
CR_02670C_A, CR_02680W_A, CR_02770C_A, CR_02930W_A, CR_03000C_A, CR_03020C_A, CR_03130W_A, CR_03180W_A, CR_03220C_A, CR_03230W_A, CR_03240C_A, CR_03250C_A, CR_03260W_A, VHT1, CR_03410W_A, CR_03430W_A, CR_03460W_A, CR_03510W_A, CR_03590C_A, CR_03600C_A, CR_03670W_A, CR_03690W_A, CR_03700C_A, CR_03710C_A, CR_03740C_A,
CR_04020C_A, CR_04150W_A, ARP5, CR_04220C_A, CR_04270C_A, CR_04310C_A, CR_04330W_A, CR_04350C_A, CR_04370W_A, CR_04410W_A, CR_04450C_A, CR_04490C_A, CR_04500C_A, CR_04650W_A, CR_04710W_A, CR_04730W_A, CR_04820W_A, CR_04830C_A, CR_04850C_A, CR_04860C_A, CR_04940W_A, CR_04980C_A, CR_05010W_A, BIR1, CR_05130C_A,
CR_05160C_A, CR_05310W_A, CR_05360C_A, CR_05480W_A, CR_05580C_A, CR_05640C_A, CR_05700C_A, CR_05710C_A, CR_05770W_A, CR_05800C_A, CR_05840W_A, CR_05860W_A, CR_05880W_A, CR_05910W_A, CR_05960W_A, CR_06170W_A, CR_06230W_A, CR_06450W_A, CR_06500C_A, CR_06510W_A, CR_06580W_A, CR_06600C_A, CR_06620W_A, CR_06690C_A, SPC97,
CR_06770C_A, CR_06780W_A, CR_06850C_A, CR_06870C_A, ORC5, CR_06970C_A, CR_06990W_A, CR_07030C_A, CR_07080W_A, CR_07120C_A, CR_07220C_A, CR_07230W_A, CR_07320C_A, CR_07340C_A, CR_07370W_A, CR_07460C_A, SMB1, CR_07570W_A, CR_07640C_A, CR_07660C_A, CR_07670W_A, CR_07680C_A, CR_07740W_A, CR_07760W_A, CR_07820W_A,
CR_07850W_A, CR_07870W_A, CR_08000C_A, CR_08040W_A, CR_08050C_A, CR_08110W_A, CR_08130W_A, CR_08430W_A, UBC9, CR_08620C_A, CR_08830W_A, CR_08920W_A, CR_08930C_A, CR_09010C_A, CR_09040W_A, CR_09050C_A, CR_09060W_A, CR_09070C_A, CR_09090C_A, CR_09100C_A, CR_09390C_A, PRP4, STU2, CR_09610C_A, CR_09810W_A,
CR_09840C_A, CR_10000C_A, CR_10020C_A, CR_10040W_A, CR_10130W_A, CR_10170C_A, CR_10180W_A, CR_10190C_A, CR_10310W_A, PPP1, CR_10430C_A, CR_10500C_A, CR_10730C_A, CSM1, CR_10760C_A, SMD1, CSA2, CSE4, CSH3, CSP1, CSR1, CST5, CTA2, CTA24, CTA26,
CTA6, CTA9, CTF1, CTF5, CTP1, CTR1, CUE5, CUP5, CYP5, CYR1, CYS4, CYT1, DAD1, DAD2, DAD3, DAD4, DAG7, DAL5, DAL52, DAL9, DAM1, DAO1, DAO2, DBF2, DCK2,
DCW1, DED81, DEM1, DFG10, DFR1, DLH1, DOS2, DOT1, DPM1, DPM2, DPM3, DPP1, DPP2, DQD1, DRE2, DSE1, DUO1, DUR32, DUT1, DYN1, EAF3, EAF6, EAF7, ECM15, ECM22,
ECM33, ECM331, EGD1, EIF4E, ELA1, EMP24, END3, ENG1, ERD1, ERG28, ERG4, ERG8, ERG9, ERP5, ERV25, ERV29, ESP1, ESS1, ETR1, EXG2, EXM2, FAA2, FAA4, FAV3, FCA1,
FCR3, FDH1, FEN1, FET31, FGR10, FGR22, FGR28, FGR29, FGR34, FGR39, FGR41, FGR43, FGR47, FGR50, FHL1, FIG1, FMA1, FMP27, FOL1, FTR1, FUN31, FUR4, GAP1, GAP2, GCA2,
GCF1, GCN2, GCN4, GCN5, GDH3, GDS1, GIT1, GIT2, GLE1, GLE2, GLO1, GLO3, GLT1, GND1, GNP3, GPA2, GRE3, GRX1, GSP1, GST3, GTT1, GTT11, GTT12, GTT13, GVP36,
GYP5, GYP8, HAC1, HAM1, HAP2, HAP3, HBR2, HDA1, HEM2, HET1, HEX1, HGT10, HGT12, HGT13, HGT14, HGT5, HHF1, HHF22, HHO1, HHT2, HHT21, HIR1, HIS3, HIS4, HIS5,
HIS7, HMO1, HOF1, HOL2, HOM2, HOM3, HOM6, HOS1, HPA2, HPD1, HRQ2, HRR25, HSK3, HSP31, HTA1, HTA2, HTA3, HTB1, HYR3, IDP1, IDP2, IFD3, IFD6, IFF11, IFF3,
IFF8, IFG3, IFI3, IFK2, IFM3, IFR2, IHD2, ILS1, ILV1, ILV2, ILV3, ILV5, ILV6, IMP1, INO4, IPK2, IPL1, IPP1, IRR1, IRS4, IST1, ISU1, ISY1, JEN1, JEN2,
KAR3, KEL1, KIP1, KIP2, KRE5, KSR1, LAP3, LAP4, LEM3, LEU1, LEU4, LEU42, LIP10, LIP4, LIP6, LIP8, LKH1, LPG20, LPT1, LRG1, LSC1, LSC2, LSM6, LTP1, LYS1,
LYS12, LYS144, LYS2, LYS21, LYS22, LYS4, LYS9, MAK32, MAM33, MBF1, MCA1, MCD1, MCI4, MCM1, MCU1, MDH1, MDH1-3, MDJ2, MDM10, MDN1, MEC1, MEC3, MED1, MED10, MED11,
MED18, MED19, MED20, MED4, MED5, MED7, MED9, MES1, MET13, MGM101, MID1, MIM1, MIT1, MLC1, MLP1, MLT1, MNN1, MNN23, MNN9, MNS1, MOB1, MODF, MON2, MP65, MRV2,
MSS11, MTLA1, MTLALPHA2, MTW1, MUC1, MUQ1, MVB12, NAG3, NAG4, NAT2, NAT5, NBN1, NBP2, NCB2, NCE4, NGT1, NHP6A, NIF3, NIK1, NIP100, NIT3, NPL6, NPR2, NPT1, NRM1,
NTF2, NTG1, NUF2, NUO1, NUO2, NUP, NUP82, OAC1, OBPA, OCA6, OCH1, OFI1, OFR1, OP4, OPI3, OPT7, ORC1, ORC4, OSH3, OST1, OYE2, PCK1, PCL5, PCL7, PCT1,
PDA1, PDI1, PEP1, PEP12, PEP3, PEP7, PEP8, PET100, PEX17, PFK26, PGA1, PGA11, PGA14, PGA15, PGA17, PGA23, PGA26, PGA27, PGA30, PGA31, PGA32, PGA34, PGA37, PGA38, PGA41,
PGA43, PGA45, PGA48, PGA50, PGA52, PGA53, PGA58, PGA59, PGA60, PHM5, PHO100, PHO112, PHO113, PHO114, PHO4, PHO8, PHO84, PHO87, PHR1, PHR2, PIR1, PLB3, PLB4.5, PLC2, PMC1,
PMI1, PMT2, PNC1, PNP1, POL30, POP3, POT1-2, POX18, PPE1, PPG1, PPS1, PPT2, PRC2, PRC3, PRD1, PRE1, PRE3, PRE6, PRE8, PRI2, PRM1, PRO1, PRO2, PRP42, PRY1,
PSF2, PSF3, PSO2, PSY2, PTC1, PTC7, PTH1, PUP2, PUT1, PUT2, PXP2, PYC2, QCR2, QCR7, QCR8, QCR9, QDR1, QDR3, RAD10, RAD51, RAD59, RAD9, RAM2, RAV2, RBD1,
RBE1, RBP1, RBR2, RBR3, REP1, RGS2, RHB1, RHD3, RHO1, RHO3, RIB3, RIB4, RIB5, RIC1, RIM1, RIM13, RIM15, RIM9, RKI1, RNH1, RNH35, RNR21, RNY11, ROA1, ROT2,
RPB11, RPB4, RPC10, RPC11, RPC31, RPD3, RPL10A, RPL12, RPL16A, RPL19A, RPL2, RPL20B, RPL21A, RPL23A, RPL24A, RPL25, RPL27A, RPL28, RPL29, RPL30, RPL32, RPL35, RPL39, RPL42, RPL43A,
RPN8, RPP2A, RPP2B, RPS10, RPS12, RPS15, RPS17B, RPS18, RPS21B, RPS26A, RPS28B, RPS30, RPS6A, RRD1, RRP8, RSR1, RTA2, RTA4, RTF1, RTG1, RTS1, RUB1, RXT3, SAC3, SAC6,
SAP7, SAP8, SAP99, SAR1, SCW11, SCW4, SDC1, SDH2, SEC22, SEC34, SEC61, SEC72, SEF2, SEH1, SEN15, SER1, SER33, SFT1, SFT2, SFU1, SGA1, SGO1, SHY1, SKN1, SKN2,
SKN7, SKP1, SLA2, KER1, SLU7, SMC1, SMC2, SMC3, SMD2, SMD3, SMF12, SMT3, SMX4, SNF2, SNF5, SNF7, SNG3, SNG4, SNM1, SNP3, SNQ2, SNR6, SNX4, SOD3, SOD4,
SOL1, SPC19, SPC2, SPC3, SPC34, SPC98, SPE2, SPE3, SPO1, SPO72, SPP1, SPS20, SPT10, SPT14, SPT23, SPT3, SRB1, SRD1, SSN3, SSN6, SSP96, SST2, STB3, STB5, STE2,
STE23, STE4, STN1, STR2, STT3, STT4, SUA72, SUB2, SUT1, SWD1, SWD3, SWR1, SYG1, SYS1, TAF14, TAF19, TAF4, TAF60, TBP1, TEA1, TEM1, TEP1, TERT, TFB3, TFC4,
TGL99, THI4, THI6, THR4, TIM12, TIM8, TKL1, TLG2, TLO1, TLO10, TLO11, TLO13, TLO16, TLO4, TLO5, TLO7, TLO8, TLO9, TMA19, TNA1, TOM1, TOM22, TOM6, TPM2, TPO5,
TRA1, TRP2, TRP3, TRP4, TRP5, TRY6, TSC11, TUB2, TUB4, TUP1, TVP18, UFE1, UGA11, UGT51C1, ULP2, UME1, USO5, VAS1, VCX1, VID21, VMA10, VMA11, VMA13, VMA2, VMA22,
VMA4, VMA7, VMA8, VPH1, VPS33, VPS41, VRP1, VTI1, WAL1, WBP1, WOR1, WOR2, XOG1, YCF1, YCS4, YHB4, YHM2, YKT6, YPD1, YPT53, YPT72, ZCF24, ZCF25, ZCF26, ZCF29,
ZCF31, ZCF38, ZCF4, ZCF5, ZCF6, ZCF8, ZRT2, tR(CCU)1, tV(AAC)5, tV(AAC)6

RNA-seq analysis - WT vs TF Deletion (indirect evidence; PMID 41170998). Strain SN250. Condition: RNA-seq was performed under hyphal-inducing conditions. Strains were grown overnight in YPD at 30°C, then subjected to hyphal induction in RPMI 1640 supplemented with 10% bovine calf serum (BCS) at 37°C for 4 h. Genes positively regulated (1795):
AAF1, ABP1, ABP2, ACB1, ACC1, ACF2, ACH1, ACP1, ACS1, ACT1, ADA2, ADAEC, ADE17, ADE6, ADH5, ADK1, ADO1, AFG3, AGA1, AGE1, AGE3, AGM1, AGO1, AHP1, AIP2,
AKL1, ALA1, ALG6, ALG7, ALG8, ALG9, ALS1, ALS3, ALS4, ALT1, AMN1, AMS1, ANB1, AOX1, APE3, APL2, APL4, APM1, APR1, APT1, ARA1, ARC1, ARD, ARE2, ARF2,
ARF3, ARH2, ARL3, ARO4, ARO8, ARO9, ARP2, ARP3, ARX1, ASC1, ASM3, ASN1, ASR1, ASR2, ASR3, ATC1, ATG1, ATG15, ATO1, ATO2, ATP1, ATP16, ATP2, ATP20, ATP4,
ATP5, AUR1, AVT7, AXL2, AYR1, AYR2, BCR1, BEM1, BEM2, BET2, BFR1, BGL2, BLP1, BMH1, BMT5, BMT8, BMT9, BNI1, BNI4, BRG1, BUB1, BUB3, BUD14, BUD2, BUD7,
C1_00160C_A, C1_00210C_A, C1_00270W_A, C1_00310W_A, C1_00320W_A, C1_00330C_A, C1_00420W_A, C1_00460W_A, C1_00510W_A, C1_00580W_A, C1_00660C_A, C1_00810W_A, C1_00860W_A, C1_01040W_A, TSC13, GAC1, C1_01210W_A, C1_01250W_A, C1_01290C_A, C1_01300W_A, C1_01360C_A, C1_01400C_A, C1_01460W_A, C1_01530C_A, C1_01540W_A,
C1_01580W_A, C1_01710W_A, C1_01840C_A, C1_01890C_A, C1_01930W_A, C1_02000W_A, C1_02060W_A, C1_02160W_A, ATG5, C1_02210W_A, C1_02220C_A, C1_02240W_A, C1_02320C_A, C1_02430C_A, PMP5, C1_02730W_A, C1_02760W_A, C1_02780W_A, TCB3, C1_03140W_A, C1_03150C_A, C1_03170C_A, C1_03240W_A, C1_03280W_A, ARP7,
C1_03370W_A, C1_03400W_A, C1_03410W_A, SIP3, C1_03490W_A, C1_03510C_A, C1_03540C_A, C1_03600W_A, C1_03720C_A, C1_03790C_A, C1_03870C_A, C1_04180W_A, BST1, C1_04200C_A, C1_04220C_A, C1_04370C_A, C1_04490W_A, C1_04580C_A, C1_04590W_A, C1_04600C_A, C1_04620W_A, C1_04700C_A, C1_04780C_A, C1_05200C_A, C1_05250W_A,
C1_05490C_A, C1_05520W_A, C1_05630C_A, C1_05720W_A, C1_05920W_A, C1_05980W_A, C1_06190C_A, C1_06200W_A, C1_06250W_A, C1_06270W_A, C1_06320W_A, C1_06630W_A, C1_06640C_A, NAA20, C1_06660W_A, C1_06770W_A, C1_06840C_A, C1_06890C_A, C1_06920C_A, C1_06970C_A, C1_06980C_A, C1_07040C_A, C1_07050C_A, C1_07060C_A, C1_07150W_A,
C1_07160C_A, C1_07340W_A, C1_07360W_A, C1_07440W_A, C1_07490C_A, C1_07590C_A, C1_07650W_A, C1_07840W_A, C1_07990C_A, C1_08110W_A, C1_08140W_A, OSH2, C1_08350C_A, C1_08490W_A, C1_08520C_A, YPK1, C1_08680C_A, C1_08690W_A, C1_08800W_A, C1_08900W_A, C1_09020W_A, C1_09060C_A, C1_09070W_A, C1_09220W_A, C1_09340C_A,
EFR3, C1_09620C_A, C1_09750W_A, C1_09780C_A, C1_10090C_A, C1_10280C_A, C1_10320W_A, GPC1, C1_10470W_A, C1_10510W_A, C1_10560C_A, C1_10620W_A, C1_10630C_A, TCB1, C1_10890C_A, C1_11120C_A, C1_11140W_A, C1_11200W_A, C1_11250W_A, C1_11270W_A, C1_11280W_A, C1_11670W_A, YSF3, C1_11720W_A, C1_11730W_A,
C1_11860W_A, C1_11890W_A, C1_11940C_A, C1_12170C_A, C1_12180C_A, C1_12240C_A, C1_12250C_A, C1_12580W_A, C1_12610W_A, MMS2, C1_12740W_A, C1_12880C_A, C1_13060C_A, C1_13100W_A, C1_13810W_A, APL1, C1_14060W_A, C1_14080W_A, C1_14170W_A, C1_14180W_A, C1_14190C_A, C1_14200W_A, C1_14250C_A, C1_14350W_A, RPN11,
C1_14470W_A, C1_14500C_A, HMA1, C2_00180C_A, C2_00190C_A, PRP18, C2_00230W_A, C2_00320W_A, C2_00360C_A, C2_00490W_A, C2_00510W_A, C2_00690W_A, C2_00700W_A, C2_00740C_A, C2_00940W_A, C2_01070W_A, C2_01160W_A, C2_01250W_A, RPN9, C2_01340W_A, ENT2, C2_01440C_A, C2_01530C_A, C2_01660C_A, C2_01680C_A,
C2_01690W_A, C2_01740C_A, C2_02020W_A, C2_02170W_A, ZRC1, C2_02270C_A, C2_02280W_A, C2_02330W_A, C2_02390W_A, C2_02410W_A, C2_02420C_A, C2_02660W_A, C2_02670C_A, ECS3, C2_02840C_A, C2_02930C_A, C2_03020C_A, C2_03130W_A, C2_03140C_A, C2_03360W_A, C2_03410W_A, C2_03420C_A, C2_03560C_A, C2_03950W_A, C2_04180C_A,
C2_04300C_A, C2_04330C_A, C2_04340C_A, TIF33, C2_04440W_A, C2_04450W_A, C2_04480W_A, C2_04490W_A, C2_04500W_A, C2_04620W_A, C2_04790C_A, C2_05040C_A, C2_05050C_A, C2_05160C_A, C2_05170W_A, C2_05270W_A, C2_05380W_A, C2_05570C_A, C2_05580W_A, C2_05590C_A, OSH4, C2_05770W_A, C2_05820W_A, C2_05830C_A, C2_06490W_A,
C2_06570C_A, C2_06610C_A, C2_06630C_A, C2_06740W_A, C2_06920C_A, C2_06950C_A, C2_07010W_A, C2_07030C_A, C2_07180W_A, C2_07190C_A, C2_07220W_A, C2_07290W_A, C2_07390C_A, C2_07420W_A, C2_07620W_A, C2_07630C_A, C2_07640W_A, C2_07650C_A, C2_07680W_A, C2_07710W_A, C2_07720C_A, C2_07770C_A, C2_07810W_A, C2_08020C_A, C2_08030W_A,
C2_08100W_A, C2_08160C_A, C2_08390W_A, C2_08400C_A, C2_08450W_A, IRF1, C2_08920W_A, RPN12, C2_08950W_A, C2_08960C_A, C2_09050C_A, C2_09100C_A, RHA1, C2_09590C_A, C2_09650W_A, C2_09760W_A, C2_09910C_A, C2_09980W_A, C2_10010C_A, C2_10050W_A, C2_10130W_A, C2_10170C_A, C2_10470C_A, C2_10650W_A, C2_10790C_A,
C2_10820C_A, C2_10830W_A, C2_10860C_A, C3_00010C_A, C3_00030C_A, C3_00210C_A, C3_00230C_A, C3_00340W_A, C3_00360W_A, C3_00450C_A, C3_00470W_A, C3_00520W_A, C3_00570C_A, C3_00620C_A, C3_00630W_A, C3_00730W_A, C3_00790W_A, EIS1, C3_01020W_A, C3_01100W_A, C3_01130C_A, C3_01140W_A, C3_01540W_A, C3_01610W_A, C3_01660W_A,
C3_01670W_A, C3_01800C_A, C3_01820W_A, C3_01850W_A, PAL1, PMP3, C3_01940C_A, C3_02250C_A, C3_02270W_A, C3_02290W_A, C3_02330C_A, C3_02620C_A, C3_02630C_A, C3_02690C_A, C3_02710W_A, C3_02720W_A, NSG2, C3_02980C_A, C3_03210W_A, C3_03410C_A, C3_03510C_A, C3_03680W_A, C3_03760W_A, C3_03980C_A, C3_04130W_A,
C3_04780C_A, C3_04920C_A, C3_05320W_A, C3_05410W_A, C3_05430W_A, C3_05550C_A, C3_05750C_A, C3_05760W_A, C3_05880C_A, HAL3, C3_05990C_A, C3_06110C_A, C3_06290W_A, C3_06400C_A, C3_06660C_A, C3_06670C_A, C3_06690C_A, C3_06700C_A, C3_06710W_A, C3_06860C_A, C3_06990W_A, C3_07070C_A, C3_07130W_A, C3_07170C_A, DRS2,
C3_07370W_A, C3_07390C_A, EVP1, HIR3, C3_07740W_A, C3_07820W_A, C3_07850W_A, VMA6, C4_00100C_A, C4_00380W_A, C4_00410W_A, MMM1, C4_00590C_A, C4_00610W_A, C4_00770C_A, C4_00840W_A, C4_00880W_A, C4_00950C_A, C4_01140C_A, C4_01220C_A, C4_01230C_A, C4_01240C_A, C4_01710C_A, C4_01720C_A, ATG11,
C4_01860C_A, C4_02110W_A, C4_02340W_A, C4_02420C_A, PRE7, C4_02570C_A, C4_02620C_A, C4_02690W_A, C4_02780W_A, C4_02860W_A, C4_02930W_A, MGM1, C4_03130W_A, C4_03200C_A, C4_03230C_A, C4_03460C_A, C4_03560W_A, C4_04130W_A, C4_04160W_A, C4_04230W_A, C4_04240C_A, C4_04250W_A, C4_04330C_A, C4_04380C_A, C4_04390W_A,
SAK1, C4_04760C_A, C4_04800W_A, C4_04860W_A, C4_04980W_A, C4_05080C_A, PIS1, C4_05390W_A, C4_05440C_A, SEG1, C4_05630W_A, C4_05900C_A, NUM11, C4_06170C_A, C4_06230C_A, C4_06420W_A, C4_06450W_A, C4_06730C_A, C4_06740C_A, RVB1, C4_07080C_A, C4_07160W_A, C4_07170C_A, C4_07200C_A, C4_07220C_A,
C4_07260W_A, C5_00030W_A, C5_00060C_A, C5_00080C_A, C5_00130C_A, C5_00150C_A, C5_00280C_A, EIP1, C5_00350C_A, C5_00390C_A, C5_00400C_A, C5_00800C_A, C5_00820W_A, C5_01070C_A, PPR4, C5_01220W_A, C5_01230C_A, C5_01290C_A, C5_01300C_A, C5_01350W_A, C5_01420W_A, C5_01490C_A, C5_01530C_A, C5_01540W_A, C5_01550C_A,
C5_01590W_A, C5_01890W_A, C5_02040W_A, DOP1, C5_02110W_A, C5_02190C_A, C5_02210W_A, C5_02330W_A, OPY1, C5_02680W_A, C5_02780W_A, C5_03000C_A, C5_03140C_A, C5_03150W_A, C5_03170C_A, C5_03210C_A, C5_03430W_A, C5_03550W_A, C5_03570W_A, C5_03640W_A, C5_03700C_A, C5_03870C_A, C5_03930C_A, C5_03950W_A, C5_03960W_A,
C5_03980W_A, C5_04170W_A, C5_04350C_A, C5_04360C_A, C5_04470C_A, C5_04530W_A, C5_04850W_A, C5_04860C_A, C5_04950C_A, C5_05200C_A, C5_05210W_A, COR1, C5_05250C_A, C5_05350W_A, C5_05360C_A, C5_05440C_A, C5_05460C_A, C6_00120W_A, C6_00230W_A, C6_00240C_A, C6_00250W_A, C6_00260W_A, C6_00270W_A, OCT1, C6_00400C_A,
GPX31, C6_00890W_A, C6_00900C_A, C6_00930C_A, C6_00940C_A, C6_01400W_A, C6_01450C_A, C6_01490C_A, C6_01940W_A, C6_02030C_A, SLM2, C6_02090C_A, C6_02160W_A, C6_02190C_A, C6_02200C_A, C6_02210W_A, C6_02330W_A, C6_02370C_A, C6_02380W_A, C6_02410W_A, C6_02460C_A, C6_02490C_A, C6_02560W_A, C6_02580W_A, C6_02650C_A,
C6_02790C_A, C6_02800W_A, C6_02810C_A, C6_03000C_A, C6_03050C_A, C6_03070C_A, C6_03090W_A, C6_03130W_A, C6_03260W_A, C6_03300C_A, C6_03310W_A, C6_03320W_A, C6_03370W_A, C6_03430C_A, C6_03730C_A, C6_03780C_A, C6_03880W_A, C6_03960W_A, C6_04100W_A, C6_04110W_A, C6_04140C_A, C6_04280W_A, C6_04340W_A, C6_04410C_A, C6_04420W_A,
C6_04470C_A, C7_00030W_A, C7_00040C_A, C7_00140C_A, C7_00150W_A, C7_00160C_A, C7_00190W_A, C7_00230W_A, C7_00260C_A, C7_00300W_A, C7_00340C_A, C7_00350C_A, C7_00410C_A, C7_00420C_A, C7_00430W_A, C7_00610C_A, C7_00630C_A, C7_00760C_A, C7_00790W_A, GDA100, C7_00910C_A, C7_00920C_A, C7_01000C_A, C7_01040C_A, MSC3,
C7_01230C_A, C7_01320W_A, C7_01380W_A, SPC72, C7_01500W_A, C7_01510W_A, C7_01600W_A, C7_01710W_A, C7_02080W_A, C7_02100W_A, C7_02120C_A, C7_02220C_A, C7_02420C_A, C7_02430C_A, C7_02530C_A, C7_02540W_A, C7_02780W_A, C7_02850W_A, DOA10, C7_03000C_A, C7_03050W_A, C7_03200C_A, C7_03280C_A, C7_03310W_A, C7_03380W_A,
C7_03410C_A, C7_03480W_A, C7_03500W_A, C7_03560W_A, SDD3, C7_03660C_A, C7_03800W_A, C7_03860W_A, C7_03890C_A, C7_03980W_A, SSQ1, C7_04200C_A, C7_04210C_A, C7_04260W_A, CAF16, CAM1, CAM1-1, CAN3, CAP1, CAS1, CAS4, CAT1, CBP1, CBR1, CCC1,
CCC2, CCN1, CCT2, CCT3, CCT5, CCT6, CCT7, CCT8, CDC10, CDC11, CDC12, CDC13, CDC19, CDC20, CDC21, CDC23, CDC24, CDC28, CDC3, CDC34, CDC4, CDC42, CDC48, CDC5, CDC53,
CDC6, CDC60, CDR11, CDS1, CEF3, CET1, CFL11, CHK1, CHL4, CHO1, CHS3, CHS4, CHS8, CIP1, CLA4, CLB2, CLB4, CLG1, CLN3, CMD1, CMK1, CMK2, CMP1, CNT, COF1,
COI1, COQ3, COQ4, COQ6, COX15, COX17, CPH1, CPR6, CPY1, CRD2, CRH11, CRM1, CRN1, CR_00160C_A, CR_00350W_A, CR_00470W_A, CR_00490W_A, CR_00600C_A, CR_00690C_A, CR_00910W_A, CR_01090W_A, TAF10, CR_01170W_A, CR_01220W_A, CR_01280C_A,
CR_01320C_A, CR_01370C_A, CR_01420W_A, CR_01490C_A, CR_01720W_A, CR_01790C_A, CR_02100C_A, FRK1, CR_02260C_A, CR_02270C_A, CR_02300C_A, CR_02390W_A, CR_02430C_A, CR_02470W_A, CR_02800C_A, CR_02880W_A, CR_03000C_A, CR_03020C_A, CR_03110W_A, CR_03120W_A, CR_03130W_A, CR_03430W_A, CR_03520C_A, CR_03580C_A, CR_03620C_A,
